DnaJ homolog subfamily B member 9
KEGG ortholog K09515
Symbol: DNAJB9

## Functional classification
- KEGG Orthology (KO) > Brite Hierarchies > Protein families: genetic information processing > Chaperones and folding catalysts
- Chaperones and folding catalysts > Heat shock proteins > HSP40 / DNAJ

## Genes in model organisms
- Homo sapiens (human): DNAJB9
- Mus musculus (house mouse): Dnajb9
- Rattus norvegicus (rat): Dnajb9
- Danio rerio (zebrafish): zgc:152986, dnajb9b, dnajb9a

## References
- Dong M et al. ERdj4 and ERdj5 are required for endoplasmic reticulum-associated protein degradation of misfolded surfactant protein C. Mol Biol Cell 19:2620-30 (2008) PMID:18400946
